Equation: an L-alpha-D-Hep-(1->5)-[alpha-Kdo-(2->4)]-alpha-Kdo-(2->6)-lipid A + ADP-L-glycero-beta-D-manno-heptose = an L-alpha-D-Hep-(1->3)-L-alpha-D-Hep-(1->5)-[alpha-Kdo-(2->4)]-alpha-Kdo-(2->6)-lipid A + ADP + H(+)
Left side:
- an L-alpha-D-Hep-(1->5)-[alpha-Kdo-(2->4)]-alpha-Kdo-(2->6)-lipid A [an L-α-D-Hep-(1→5)-[α-Kdo-(2→4)]-α-Kdo-(2→6)-lipid A(6−)]: CHEBI:193068; formula C49H66N2O45P2R6, charge -6; SMILES *C(=O)O[C@H](*)CC(=O)N[C@H]1[C@H](OC[C@H]2O[C@H](OP(=O)([O-])[O-])[C@H](NC(=O)C[C@@H](*)O)[C@@H](OC(=O)C[C@@H](*)O)[C@@H]2O)O[C@H](CO[C@]2(C(=O)[O-])C[C@@H](O[C@]3(C(=O)[O-])C[C@@H](O)[C@@H](O)[C@@H]([C@H](O)CO)O3)[C@@H](O[C@H]3O[C@H]([C@@H](O)CO)[C@@H](O)[C@H](O)[C@@H]3O)[C@@H]([C@H](O)CO)O2)[C@@H](OP(=O)([O-])[O-])[C@@H]1OC(=O)C[C@@H](*)OC(*)=O
- ADP-L-glycero-beta-D-manno-heptose [ADP-L-glycero-β-D-manno-heptose(2−)]: CHEBI:61506; formula C17H25N5O16P2, charge -2; SMILES Nc1ncnc2c1ncn2[C@@H]1O[C@H](COP(=O)([O-])OP(=O)([O-])O[C@@H]2O[C@H]([C@@H](O)CO)[C@@H](O)[C@H](O)[C@@H]2O)[C@@H](O)[C@H]1O
Right side:
- an L-alpha-D-Hep-(1->3)-L-alpha-D-Hep-(1->5)-[alpha-Kdo-(2->4)]-alpha-Kdo-(2->6)-lipid A [an L-α-D-Hep-(1→3)-L-α-D-Hep-(1→5)-[α-Kdo-(2→4)]-α-Kdo-(2→6)-lipid A(6−)]: CHEBI:193069; formula C56H78N2O51P2R6, charge -6; SMILES *C(=O)O[C@H](*)CC(=O)N[C@H]1[C@H](OC[C@H]2O[C@H](OP(=O)([O-])[O-])[C@H](NC(=O)C[C@@H](*)O)[C@@H](OC(=O)C[C@@H](*)O)[C@@H]2O)O[C@H](CO[C@]2(C(=O)[O-])C[C@@H](O[C@]3(C(=O)[O-])C[C@@H](O)[C@@H](O)[C@@H]([C@H](O)CO)O3)[C@@H](O[C@H]3O[C@H]([C@@H](O)CO)[C@@H](O)[C@H](O[C@H]4O[C@H]([C@@H](O)CO)[C@@H](O)[C@H](O)[C@@H]4O)[C@@H]3O)[C@@H]([C@H](O)CO)O2)[C@@H](OP(=O)([O-])[O-])[C@@H]1OC(=O)C[C@@H](*)OC(*)=O
- ADP [ADP(3−)]: CHEBI:456216; formula C10H12N5O10P2, charge -3; SMILES Nc1ncnc2c1ncn2[C@@H]1O[C@H](COP(=O)([O-])OP(=O)([O-])[O-])[C@@H](O)[C@H]1O
- H(+) [hydron]: CHEBI:15378; formula H, charge 1; SMILES [H+]
Reaction SMILES (left to right): *C(=O)O[C@H](*)CC(=O)N[C@H]1[C@H](OC[C@H]2O[C@H](OP(=O)([O-])[O-])[C@H](NC(=O)C[C@@H](*)O)[C@@H](OC(=O)C[C@@H](*)O)[C@@H]2O)O[C@H](CO[C@]2(C(=O)[O-])C[C@@H](O[C@]3(C(=O)[O-])C[C@@H](O)[C@@H](O)[C@@]([H])([C@H](O)CO)O3)[C@@H](O[C@H]3O[C@]([H])([C@@H](O)CO)[C@@H](O)[C@H](O)[C@@H]3O)[C@@]([H])([C@H](O)CO)O2)[C@@H](OP(=O)([O-])[O-])[C@@H]1OC(=O)C[C@@H](*)OC(*)=O.[H][C@]1([C@@H](O)CO)O[C@@H](OP(=O)([O-])OP(=O)([O-])OC[C@H]2O[C@@H](N3C=NC4=C(N)N=CN=C43)[C@H](O)[C@@H]2O)[C@@H](O)[C@@H](O)[C@@H]1O>>*C(=O)O[C@H](*)CC(=O)N[C@H]1[C@H](OC[C@H]2O[C@H](OP(=O)([O-])[O-])[C@H](NC(=O)C[C@@H](*)O)[C@@H](OC(=O)C[C@@H](*)O)[C@@H]2O)O[C@H](CO[C@]2(C(=O)[O-])C[C@@H](O[C@]3(C(=O)[O-])C[C@@H](O)[C@@H](O)[C@@]([H])([C@H](O)CO)O3)[C@@H](O[C@H]3O[C@]([H])([C@@H](O)CO)[C@@H](O)[C@H](O[C@H]4O[C@]([H])([C@@H](O)CO)[C@@H](O)[C@H](O)[C@@H]4O)[C@@H]3O)[C@@]([H])([C@H](O)CO)O2)[C@@H](OP(=O)([O-])[O-])[C@@H]1OC(=O)C[C@@H](*)OC(*)=O.NC1=NC=NC2=C1N=CN2[C@@H]1O[C@H](COP(=O)([O-])OP(=O)([O-])[O-])[C@@H](O)[C@H]1O.[H+]
Status: approved, chemically balanced.
General form of 1 reaction(s):
- L-alpha-D-Hep-(1->5)-[alpha-Kdo-(2->4)]-alpha-Kdo-(2->6)-lipid A (E. coli) + ADP-L-glycero-beta-D-manno-heptose = L-alpha-D-Hep-(1->3)-L-alpha-D-Hep-(1->5)-[alpha-Kdo-(2->4)]-alpha-Kdo-(2->6)-lipid A (E. coli) + ADP + H(+) (RHEA:28538)

Enzymes curated in Swiss-Prot (6 proteins, 6 organisms):
- Escherichia coli (strain K12): waaF (P37692; experimental; PMID:11054112, PMID:11717579)
- Campylobacter jejuni subsp. jejuni serotype O:2 (strain ATCC 700819 / NCTC 11168): waaF (Q0P9A8; curator inference; PMID:11914340)
- Campylobacter jejuni subsp. jejuni serotype O:6 (strain 81116 / NCTC 11828): waaF (P0DX62; by similarity)
- Haemophilus ducreyi (strain 35000HP / ATCC 700724): waaF (Q7VNA4; by similarity)
- Haemophilus influenzae (strain ATCC 51907 / DSM 11121 / KW20 / Rd): waaF (P45042; by similarity)
- Salmonella typhimurium (strain LT2 / SGSC1412 / ATCC 700720): waaF (P37421; by similarity)

Literature: PMID:11054112, PMID:11914340, PMID:11717579

Enzyme classification: EC 2.4.99.24, lipopolysaccharide heptosyltransferase II
Gene Ontology function: GO:0008713 ADP-heptose-lipopolysaccharide heptosyltransferase activity
Cross-references: MetaCyc RXN-22477; KEGG R13004
Rhea entry RHEA:74071.
